Reaction: HX + (S)-2-Hydroxyacid = an (S)-2-haloacid + H2O
Not balanced or not checked.
Compounds:
- HX (MNXM727921; seedM:cpd11844)
- (S)-2-Hydroxyacid (MNXM732791; seedM:cpd12147), C2H2O3*, charge -1, SMILES [*][C@H](O)C(=O)[O-]
- an (S)-2-haloacid (MNXM96149; chebi:137405), C2HO2*2, charge -1, SMILES [*]C([*])C(=O)[O-]
- H2O (WATER; mnx:WATER), H2O, charge 0, SMILES [H]O[H]

The same reaction in each source database:
- ModelSEED: H2O + (S)-2-Haloacid = HX + (S)-2-Hydroxyacid

Names: (S)-2-haloacid dehalogenase (configuration-retaining)

Source identifiers: ModelSEED rxn14168
MetaNetX MNXR151901
